L-arginine degradation via ADI pathway in Clostridium botulinum (strain Okra / Type B1)

Class: Amino-acid degradation

Sub-pathway: carbamoyl phosphate from L-arginine
Step 2 of 2: Ornithine carbamoyltransferase, gene arcB (CLD_1972), UniProt B1IJJ6, EC 2.1.3.3
  carbamoyl phosphate + L-ornithine = L-citrulline + phosphate + H(+) [RHEA:19513]
  Location: Cytoplasm
  Function: Reversibly catalyzes the transfer of the carbamoyl group from carbamoyl phosphate (CP) to the N(epsilon) atom of ornithine (ORN) to produce L-citrulline.
  Evidence for the pathway: by sequence model
